# Rtn4
Organism: Mus musculus
Protein name: Reticulon-4

Receptors in cell-cell communication lists:
1. Rtn4r (Reticulon-4 receptor): listed by Baccin 2020, Cain 2020, CellTalkDB, ConnectomeDB2025, LIANA mouse consensus, NicheNet v1, OmniPath ligrecextra, Skelly 2018, Yuzwa 2016; inferred from the human pair; stimulation; membrane ligand; curators' verdict: not expressed; PMID 12843238, 11201742, 15694322
2. Cntnap1 (Contactin-associated protein 1): listed by Baccin 2020, Cain 2020, CellTalkDB, ConnectomeDB2025, LIANA mouse consensus, NicheNet v1, OmniPath ligrecextra, Skelly 2018; inferred from the human pair; predicted; membrane ligand; curators' verdict: not expressed; PMID 14592966
3. Lingo1 (Leucine-rich repeat and immunoglobulin-like domain-containing nogo receptor-interacting protein 1): listed by Baccin 2020, Cain 2020, CellTalkDB, ConnectomeDB2025, LIANA mouse consensus, NicheNet v1, OmniPath ligrecextra, Skelly 2018; inferred from the human pair; stimulation; membrane ligand; curators' verdict: not expressed; PMID 24956133, 15694322, 15694321
4. Tnfrsf19 (Tumor necrosis factor receptor superfamily member 19): listed by Baccin 2020, Cain 2020, ConnectomeDB2025, LIANA mouse consensus, NicheNet v1, OmniPath ligrecextra, Skelly 2018; inferred from the human pair; stimulation; membrane ligand; curators' verdict: correct; PMID 15694322
5. Ngfr (Tumor necrosis factor receptor superfamily member 16): listed by Cain 2020, CellTalkDB, LIANA mouse consensus, NicheNet v1, OmniPath ligrecextra, Skelly 2018; predicted; PMID 12422217, 32196115
6. Rtn4rl1 (Reticulon-4 receptor-like 1): listed by Baccin 2020, Cain 2020, ConnectomeDB2025, LIANA mouse consensus, OmniPath ligrecextra, Skelly 2018; inferred from the human pair; membrane ligand; curators' verdict: correct; PMID 22133682, 32196115
7. Gjb2 (Gap junction beta-2 protein): listed by Cain 2020, LIANA mouse consensus, OmniPath ligrecextra, Skelly 2018; PMID 32196115
8. S1pr2 (Sphingosine 1-phosphate receptor 2): listed by CellTalkDB, ConnectomeDB2025, LIANA mouse consensus; inferred from the human pair; PMID 24453941
9. Cd44 (CD44 antigen): listed by NicheNet v1; predicted
10. Cntn1 (Contactin-1): listed by NicheNet v1; predicted
11. Epha2 (Ephrin type-A receptor 2): listed by NicheNet v1; predicted
12. Epha7 (Ephrin type-A receptor 7): listed by NicheNet v1; predicted
13. Fzd6 (Frizzled-6): listed by NicheNet v1; predicted
14. Ntrk1 (High affinity nerve growth factor receptor): listed by NicheNet v1; predicted
15. Ror2 (Tyrosine-protein kinase transmembrane receptor ROR2): listed by NicheNet v1; predicted
16. Rtn4rl2 (Reticulon-4 receptor-like 2): listed by CellTalkDB; PMID 14664809